The signalling transduction pathways involving the tuberous sclerosis proteins, hamartin and tuberin
Lymphangioleiomyomatosis: what do we know and what are we looking for?. S. Harari, et al. Eur Respir Rev. ;20(119):34-44. PMC3386525, F3

Schematic representation of the signalling transduction pathways involving the tuberous sclerosis proteins, hamartin and tuberin. The main pathway involved in lymphangioleiomyomatosis pathogenesis is mediated by Akt, whose activation inhibits hamartin-tuberin complex, leading to mammalian target of rapamycin (mTOR) activation and thus to cell growth and proliferation. Arrows indicate activating or facilitating influences; flat-headed lines indicate inhibitory influences. ERK2: extracellular signal-regulated kinase 2; MK2: mitogen-activated protein kinase (MAPK)-activated protein kinase 2; Rheb: Ras homologue expressed in brain; ERα: oestrogen receptor α; PDGFRβ: platelet-derived growth factor receptor β; CaM: calmodulin; ERM: ezrin-radixin-moesin.

Candidate Homo sapiens genes, from OCR of the figure and alias matching: PDK1, PDGFRB, RHEB, MTOR, RHO, EIF4E
Candidate Mus musculus genes, from OCR of the figure and alias matching: Pdk1, Pdgfrb, Rheb, Mtor, Rho, Eif4e, di
